# neu1, neuraminidase 1 (Danio rerio)

Lipid-related gene in the LIPID MAPS Proteome Database (LMP012061). Gene ID 559850. UniProt Q1LWP9.

Synonyms: si:ch211-222e23.1
GO function: exo-alpha-sialidase activity (IEA)
Domains: Sialidase family; Sialidases